# References for The TMEM147 (TMEM147) Family (TC 8.A.145)

Maimaris, G., A. Christodoulou, N. Santama, and C.W. Lederer. (2021). Regulation of ER Composition and Extent, and Putative Action in Protein Networks by ER/NE Protein TMEM147. Int J Mol Sci 22:.
McGilvray, P.T., S.A. Anghel, A. Sundaram, F. Zhong, M.J. Trnka, J.R. Fuller, H. Hu, A.L. Burlingame, and R.J. Keenan. (2020). An ER translocon for multi-pass membrane protein biogenesis. Elife 9:.